Left side:
- 3-hydroxytetradecanoate: CHEBI:84197; formula C14H27O3, charge -1; SMILES CCCCCCCCCCCC(O)CC(=O)[O-]
- ATP [ATP(4−)]: CHEBI:30616; formula C10H12N5O13P3, charge -4; SMILES Nc1ncnc2c1ncn2[C@@H]1O[C@H](COP(=O)([O-])OP(=O)([O-])OP(=O)([O-])[O-])[C@@H](O)[C@H]1O
- CoA [coenzyme A(4−)]: CHEBI:57287; formula C21H32N7O16P3S, charge -4; SMILES CC(C)(COP(=O)([O-])OP(=O)([O-])OC[C@H]1O[C@@H](n2cnc3c(N)ncnc32)[C@H](O)[C@@H]1OP(=O)([O-])[O-])[C@@H](O)C(=O)NCCC(=O)NCCS
Right side:
- 3-hydroxytetradecanoyl-CoA [3-hydroxytetradecanoyl-CoA(4−)]: CHEBI:84198; formula C35H58N7O18P3S, charge -4; SMILES CCCCCCCCCCCC(O)CC(=O)SCCNC(=O)CCNC(=O)[C@H](O)C(C)(C)COP(=O)([O-])OP(=O)([O-])OC[C@H]1O[C@@H](n2cnc3c(N)ncnc32)[C@H](O)[C@@H]1OP(=O)([O-])[O-]
- AMP [adenosine 5'-monophosphate(2−)]: CHEBI:456215; formula C10H12N5O7P, charge -2; SMILES Nc1ncnc2c1ncn2[C@@H]1O[C@H](COP(=O)([O-])[O-])[C@@H](O)[C@H]1O
- diphosphate [diphosphate(3−)]: CHEBI:33019; formula HO7P2, charge -3; SMILES O=P([O-])([O-])OP(=O)([O-])O
Reaction SMILES (left to right): CCCCCCCCCCCC(O)CC(=O)[O-].NC1=NC=NC2=C1N=CN2[C@@H]1O[C@H](COP(=O)([O-])OP(=O)([O-])OP(=O)([O-])[O-])[C@@H](O)[C@H]1O.CC(C)(COP(=O)([O-])OP(=O)([O-])OC[C@H]1O[C@@H](N2C=NC3=C2N=CN=C3N)[C@H](O)[C@@H]1OP(=O)([O-])[O-])[C@@H](O)C(=O)NCCC(=O)NCCS>>CCCCCCCCCCCC(O)CC(=O)SCCNC(=O)CCNC(=O)[C@H](O)C(C)(C)COP(=O)([O-])OP(=O)([O-])OC[C@H]1O[C@@H](N2C=NC3=C2N=CN=C3N)[C@H](O)[C@@H]1OP(=O)([O-])[O-].NC1=NC=NC2=C1N=CN2[C@@H]1O[C@H](COP(=O)([O-])[O-])[C@@H](O)[C@H]1O.O=P([O-])([O-])OP(=O)([O-])O
Status: approved, chemically balanced.

Enzymes curated in Swiss-Prot (2 proteins, 1 organisms):
- Mycobacterium tuberculosis (strain ATCC 25618 / H37Rv): fadD6, Medium/long-chain-fatty-acid--CoA ligase FadD6 (O05307; physiological direction left-to-right; experimental; PMID:15984864); fadD19, Medium/long-chain-fatty-acid--CoA/3-oxocholest-4-en-26-oate--CoA ligase (P9WQ51; physiological direction left-to-right; experimental; PMID:15984864)

Literature: PMID:15984864

These participants make up RHEA:44212: 3-hydroxytetradecanoate + ATP + CoA = 3-hydroxytetradecanoyl-CoA + AMP + diphosphate
Gene Ontology function: GO:0004467 long-chain fatty acid-CoA ligase activity
Specific form of: a long-chain fatty acid + ATP + CoA = a long-chain fatty acyl-CoA + AMP + diphosphate (RHEA:15421)
